Organism: Haemophilus influenzae (strain PittGG)

Member: Uronate isomerase, gene uxaC (CGSHiGG_02740), UniProt A5UFL7, EC 5.3.1.12
  D-glucuronate = D-fructuronate [RHEA:13049]
  aldehydo-D-galacturonate = keto-D-tagaturonate [RHEA:27702]
  Evidence for the pathway: by sequence model
Member: Mannonate dehydratase, gene uxuA (CGSHiGG_02775), UniProt A5UFM4, EC 4.2.1.8
  D-mannonate = 2-dehydro-3-deoxy-D-gluconate + H2O [RHEA:20097]
  Cofactors: Fe(2+), Mn(2+)
  Function: Catalyzes the dehydration of D-mannonate.
  Evidence for the pathway: by sequence model

Pathway: pentose and glucuronate interconversion (carbohydrate metabolism) in Haemophilus influenzae (strain PittGG).
